A biochemical reaction

Equation
3-Dehydro-6-deoxoteasterone + 2 Oxygen + 2 [Reduced NADPH---hemoprotein reductase] <=> 3-Dehydroteasterone + 3 H2O + 2 [Oxidized NADPH---hemoprotein reductase]

Compounds
* H2O (C00001, H2O)
* Oxygen (C00007, O2)
* [Reduced NADPH---hemoprotein reductase] (C03024)
* [Oxidized NADPH---hemoprotein reductase] (C03161)
* 3-Dehydroteasterone (C15792, C28H46O4)
* 3-Dehydro-6-deoxoteasterone (C15800, C28H48O3)

Substrate-product pairs
* 3-Dehydroteasterone / 3-Dehydro-6-deoxoteasterone (RC02079)

Pathways
* Brassinosteroid biosynthesis (map00905)

This reaction is 3-dehydro-6-deoxoteasterone,NADPH---hemoprotein reductase:oxygen oxidoreductase (3-dehydroteasterone-forming).
KEGG reaction R07457

Enzymes
* brassinosteroid 6-oxygenase (EC 1.14.14.179)

Orthologs
* brassinosteroid 6-oxygenase (CYP85A1, BR6OX1, K09590): Arabidopsis BR6OX1
* brassinosteroid 6-oxygenase / brassinolide synthase (CYP85A2, BR6OX2, K12640): Arabidopsis BR6OX2

Comment
* possibly two-step reaction (similar to R10669, R07450+R07451)

Cross-references
* RHEA: 70042
